Relations of Homo sapiens HECTD1 in Comparative Toxicogenomics Database, through Pathway Commons
Gene-to-gene relations here were derived automatically, often by joining two papers through a shared chemical. They need not mean that one gene acts on the other.

HECTD1 has its expression controlled by FGF2 [PMID 37664457]; NOG [PMID 27188386].
HECTD1 has its state changed by AQP7 [PMID 11972053, 32406909]; AQP9 [PMID 11972053, 19341753, 32406909]; AS3MT [PMID 28537708, 32406909]; CTSL [PMID 23968587, 32406909]; GSTO1 [PMID 16930657, 32406909]; PNP [PMID 12928150, 19248796, 32406909]; SLCO1B1 [PMID 16479312, 32406909].
HECTD1 is affected by 2,2',4,4'-Tetrabromodiphenyl ether [PMID 31675489]; 2,4-dibromophenyl 2,4,6-tribromophenyl ether [PMID 31675489]; FR900359 [PMID 37730182]; N(alpha)-methyl-L-tryptophan [PMID 31054353]; Resveratrol [PMID 23557933]; arsenite(3-) [PMID 32406909]; benzo[a]pyrene [PMID 20106945, 21632981]; benzo[a]pyrene diol epoxide I [PMID 19150397]; bisphenol A [PMID 25181051, 29275510, 30816183, 31675489, 33376534, 37581432]; caffeine [PMID 35688186]; copper(II) sulfate [PMID 19549813]; dorsomorphin [PMID 27188386]; geldanamycin [PMID 26705709]; ivermectin [PMID 32959892]; mercury dichloride [PMID 27188386]; methylmercury chloride [PMID 28001369]; sodium arsenite [PMID 30528433]; succimer [PMID 26378955]; sunitinib [PMID 31533062]; thimerosal [PMID 27188386]; torcetrapib [PMID 23228038]; trichostatin A [PMID 26272509, 27188386, 28542535]; valproic acid [PMID 23179753, 27188386, 29154799]; vorinostat [PMID 27188386].
HECTD1 is in a complex with G3BP1.